OR5C1 (olfactory receptor, family 5, subfamily C, member 1)
Signalling relations curated in SPIKE. Organism: Homo sapiens.

Member of: Olfactory receptors-F5 (family)